Curated chemical-gene interactions, Comparative Toxicogenomics Database
Organism: Homo sapiens

The compound results in decreased phosphorylation of protein:
- AKT1 (PMID 15205346)

Interactions in context:
- AKT1 protein modified form results in decreased susceptibility to the compound (PMID 15205346)
- the compound binds to and results in decreased activity of PDPK1 protein (PMID 15205346)
- PDPK1 protein modified form results in decreased susceptibility to the compound (PMID 15205346)

Effects on cell and tissue processes:
- AKT1 protein modified form inhibits the reaction [the compound results in increased apoptotic process], in Prostate, Cell Line, Tumor (PMID 15205346)
- the compound results in increased apoptotic process, in Prostate, Cell Line, Tumor (PMID 15205346)
- PDPK1 protein modified form inhibits the reaction [the compound results in increased apoptotic process], in Prostate, Cell Line, Tumor (PMID 15205346)
- the compound results in decreased cellular metabolic process, in Epithelium, Cell Line, Tumor (PMID 28960945)
- the compound results in increased positive regulation of cell death, in Mammary Glands, Human, Cell Line, Tumor (PMID 25330770)

Compound: OSU 03012 (MeSH C500894)
